EC 3.4.22.37: gingipain R (BRENDA) (part 3 of 6)
Inhibitors (-) in Porphyromonas gingivalis: tetracycline [Houle 2003, Bania 2008]; leupeptin (inhibits Arg-specific Rgp, but not Lys-specific Kgp) [Smalley 2004]; carbobenzoxy-Lys-Arg-CO-Lys-N(CH3)2 (i.e. KYT-1, specific inhibition of Rgp, inhibits coaggregation of Porphyromonas gingivalis with other bacteria in vivo) [Abe 2004]; D-arginine (complete inhibition of coaggregation of Porphyromonas gingivalis with other oral bacteria by L- and D-arginine) [Abe 2004]; L-arginine (complete inhibition of coaggregation of Porphyromonas gingivalis with other oral bacteria by L- and D-arginine) [Abe 2004]; alpha2-Macroglobulin [Imamura 2004]; antipain [Imamura 2004]; D-Phe-Phe-Arg-chloromethane (irreversible, strong inhibition) [Imamura 2004]; D-Phe-Pro-Arg-chloromethane (irreversible, strong inhibition) [Imamura 2004]; doxycyclin (uncompetitive) [Imamura 2004]; E64 (reversible, competitive inhibition) [Imamura 2004]; iodoacetamide (irreversible inhibition) [Imamura 2004]; iodoacetic acid (irreversible inhibition) [Imamura 2004]; RgpB is stable to denaturing agents, e.g. urea, SDS, Triton X-100, and 1% octyl or decylpyranoside [Imamura 2004]; N-ethylmaleimide (irreversible inhibition) [Imamura 2004]; tetracyclin (uncompetitive) [Imamura 2004]; Zn2+ [Imamura 2004]; Phe-Pro-Arg-chloroethyl ketone (FPR-cmk, inhibits Rgps) [Uehara 2005]; Chloromethyl ketones (development of several inhibitor derivatives: structure-based design, chemistry, and activity, specificity for the Sn binding pocket of the enzyme, overview) [Bialas 2006]; KYT-1 (specific Rgp inhibitor) [Kishimoto 2006]; Chlorhexidine (synergistic effect of Zn2+ in a 1:1 ratio of chlorhexidine and Zn2+) [Cronan 2006]; KYT-1 (specific inhibitor) [Hashimoto 2006]; KYT-36 [Hashimoto 2006, Kataoka 2014]; N-alpha-tosyl-L-lysyl chloromethyl ketone (TLCK) [Yun 2007]; Nalpha-p-tosyl-L-lysine chloromethyl ketone (TLCK) [Sheets 2006]; gingipains stimulate interleukin-8 secretion from human THP-1 cells, which is completely inhibited by proteinase inhibitors of gingipain and is increased in the presence of pathogen-associated molecular patterns, PAMPs, overview [Uehara 2008a]; Phe-Pro-Arg-chloromethyl ketone (i.e. FPR-cmk, a specific inhibitor of Rgps, the inhibitor almost completely negates the RgpB-induced upregulation and HRgpA-induced downregulation) [Uehara 2008b]; bovine pancreatic secretory trypsin inhibitor (i.e. PSTI bovine, about 33% inhibition at 0.0005 mM, 66% at 0.001 mM, and 87% at 0.0025 mM, a Kazal-type serine proteinase inhibitor purified from pancreas, bovine pancreatic secretory trypsin inhibitor having an essential Arg residue at the P1 position of the reactive site, and containing Tyr and Asn residues the P2' and P3' sites, specifically inhibits the activity of the Arg-specific gingipain R, whereas porcine inhibitor, possessing a Lys residue at the P1 position, exhibits activity only against the Lys-specific cysteine proteinase gingipain K, EC 3.4.22.47. The inhibitory effect is eliminated by Arg residue modification in 0.2 M borate buffer, pH 9.0, and 50 mM excess of cyclohexanedione in a 1 : 30 molar ratio at 37°C. The association equilibrium constant is 0.0016 mM) [Bania 2008]
Inhibitors (-) in Porphyromonas gingivalis: carbobenzoxy-Glu(NHN(CH3)Ph)-Lys-CO-NHCH2Ph [Bania 2008]; carbobenzoxy-Lys-Arg-CO-Lys-N-(CH3)2 [Bania 2008]; chicken ovoinhibitor (III and IV domains having Leu and Ser or Leu and Leu, respectively, at the P2' and P3' sites) [Bania 2008]; Chloromethylketones [Bania 2008]; leupeptin (a specific arginine-gingipain inhibitor) [Stathopoulou 2009a]; rice grain extract (a rice protein fraction is shown to have Rgp inhibitory activities. Comprehensive affinity chromatography and MS analyses results in the identification of 4 proteins a 26 kDa globulin, a plant lipid transfer/trypsin-alpha amylase inhibitor, the RA17 seed allergen, and an alpha amylase/trypsin inhibitor proteins accounting for 90% of the inhibitory activity. Inhibitory activity against Rgp is 20fold higher than that against Kgp) [Taiyoji 2009]; leupeptin (human gingvial epithelial cells treated with Rgp-specific inhibitor leupeptin and challenged with Porphyromonas gingivalis cells do not undergo apoptosis) [Stathopoulou 2009b]; D-Phe-Pro-Arg-chloromethyl ketone (Porphyromonas gingivalis treated with gingipain inhibitor do not induce buccal edema and gingivitis in BALB/c or C57BL/6 mice) [Monteiro 2009]; Pro-Phe-Arg-chloromethylketone [Fitzpatrick 2009]; Phe-Pro-Arg-chloromethylketone [Inomata 2009]; N-alpha-tosyl-L-lysyl chloromethyl ketone [Li 2010]; kappa-casein (inhibits proteolytic activity associated with Porphyromonas gingivalis whole cells, purified RgpA-Kgp proteinase-adhesin complexes, and purified RgpB proteinase. The peptide kappa-casein(109-137) exhibits synergism with Zn(II) against both Arg- and Lys-specific proteinases. Active region for inhibition is identified as kappa-casein (117-137). Kappa-casein inhibits in an uncompetitive manner) [Toh 2011]; lactoferrin (inhibits both the Arg- and Lys-specific proteinase activities of Porphyromonas gingivalis whole cells by approximately 40% at 1 mg/ml and over 70% at 10 mg/ml. Lactoferrin inhibits both the Arg-specific and Lys-specific activities of purified Porphyromonas gingivalis 248 RgpA/Kgp proteinase-adhesin complexes by 96% at a concentration of 5 mg/mL; lactoferrin is incubated with purified RgpB which lacks the adhesin domains of RgA and Kgp. Lactoferrin inhibits RgpB activity by 77% at a concentration of 1.0 mg/ml and by 95% at 10 mg/ml confirming the inhibition is independent of adhesins) [Dashper 2012]; the prodomain of lysine-specific gingipain shows no inhibitory activity [Veillard 2013]
Inhibitors (-) in Porphyromonas gingivalis: Phe-Arg-fluoromethylketone [Veillard 2013]; prodomain of arginine-specific gingipain A [Veillard 2013]; prodomain of arginine-specific gingipain B [Veillard 2013]; tosyl-L-lysyl-chloromethylketone [Veillard 2013]; YPR-chloromethylketone [Veillard 2013]; Z-FFR-chloromethylketone [Veillard 2013]; RLMAAKAESRK (competitive inhibitor) [Taniguchi 2014]; RRLMAAKAES (mixed-type inhibitor) [Taniguchi 2014]; RRLMAAKAESR (mixed-type inhibitor) [Taniguchi 2014]; RRLMAAKAESRK (mixed-type inhibitor, the arginine residue at position 15 of the docapeptide substantially contributes to the enzyme-inhibitory activity and the arginine residue at position 14 plays important roles in exerting enzyme-inhibitory activity) [Taniguchi 2014]; FA-70C1 (potent inhibitor) [Taiyoji 2013]; protein extracts from polished rice inhibit the proteolytic activity of the enzyme [Taiyoji 2013]; KYT-1 (i.e. Cbz-Lys-Arg-CO-Lys-N(NH3)2) [Kataoka 2014]; KYT-41 [Kataoka 2014]; E-64 (reversible inhibitor) [van der Post 2013]; KYT-1 [Nakayama 2015]; 2,6-bis-(4-amidinobenzyl)-cyclohexanone [Froehlich 2013]; Pentamidine [Froehlich 2013]; KYT-1 (specific inhibitor, complete inhibition at 0.01 mM) [Haraguchi 2014]; bromophenol [Cherian 2019]; Kappaphycus alvarezii bromophenol (potent natural metabolite to control Porphyromas gingivalis induced infection) [Cherian 2019]; Kappaphycus alvarezii extract (potent natural metabolite to control Porphyromas gingivalis induced infection) [Cherian 2019]; Indocyanine green (Arg-gingipain is one of the important targets of indocyanine green as a photosensitizer) [Pourhajibagher 2017]
Ki in Porphyromonas gingivalis: Ki-values for benzamidine derivatives in presence or absence of Zn2+ [Krauser 2002]; 0.013 mM for bis-benzamidine with urea linker (pH 7.6, RgpB, in presence of Zn2+) [Krauser 2002]; 0.015 mM for bis-benzamidine with urea linker (pH 7.6, HRgpA, in presence of Zn2+) [Krauser 2002]; 0.03 mM for bis-benzamidine with urea linker (pH 7.6, HRgpA and RgpB, in absence of Zn2+) [Krauser 2002]; 0.0015-0.0022 mM for E64 [Imamura 2004]; inhibition kinetics, overview [Bialas 2006]; inhibition kinetics [Cronan 2006]; 0.005 mM for lactoferrin (pH 8.0, 37°C, a kinetic analysis of the inhibition of Arg-specific proteolytic activity of purified gingivalis RgpA/Kgp proteinase-adhesin complexes by lactoferrin demonstrates time-dependent inhibition with a first-order inactivation rate constant (kinact) of 0.023/min) [Dashper 2012]; 0.00000085 mM for prodomain of arginine-specific gingipain A (isoform HRgpA, in 200 mM Tris-HCl, 5 mM CaCl2, 150 mM NaCl, and 0.02% (w/v) NaN3, pH 7.6, supplemented with 10 mM L-cysteine, at 37°C) [Veillard 2013]; 0.0000021 mM for prodomain of arginine-specific gingipain A (isoform RgpB, in 200 mM Tris-HCl, 5 mM CaCl2, 150 mM NaCl, and 0.02% (w/v) NaN3, pH 7.6, supplemented with 10 mM L-cysteine, at 37°C) [Veillard 2013]; 0.0000053 mM for prodomain of arginine-specific gingipain B (isoform HRgpA, in 200 mM Tris-HCl, 5 mM CaCl2, 150 mM NaCl, and 0.02% (w/v) NaN3, pH 7.6, supplemented with 10 mM L-cysteine, at 37°C) [Veillard 2013]; 0.0000062 mM for prodomain of arginine-specific gingipain B (isoform RgpB, in 200 mM Tris-HCl, 5 mM CaCl2, 150 mM NaCl, and 0.02% (w/v) NaN3, pH 7.6, supplemented with 10 mM L-cysteine, at 37°C) [Veillard 2013]; 0.00096 mM for RRLMAAKAESRK (at pH 7.5 and 37°C) [Taniguchi 2014]; 0.0013 mM for RRLMAAKAESR (at pH 7.5 and 37°C) [Taniguchi 2014]; 0.0013 mM for RRLMAAKAES (at pH 7.5 and 37°C) [Taniguchi 2014]; 0.0099 mM for RLMAAKAESRK (at pH 7.5 and 37°C) [Taniguchi 2014]; 0.00000024 mM for KYT-1 (at 40°C and pH 7.5) [Kataoka 2014]; 0.00004 mM for KYT-41 (at 40°C and pH 7.5) [Kataoka 2014]; 0.1 mM for KYT-36 (Ki above 0.1 mM, at 40°C and pH 7.5) [Kataoka 2014]; 0.0029 mM for 2,6-bis-(4-amidinobenzyl)-cyclohexanone (at pH 7.6 and 37°C) [Froehlich 2013]; 0.107 mM for Pentamidine (at pH 7.6 and 37°C) [Froehlich 2013]; 0.536 mM for benzamidine (at pH 7.6 and 37°C) [Froehlich 2013]
IC50 in Porphyromonas gingivalis: 0.0000071 mM for prodomain of arginine-specific gingipain B (isoform RgpB, with azocoll as substrate, in 200 mM Tris-HCl, 5 mM CaCl2, 150 mM NaCl, and 0.02% (w/v) NaN3, pH 7.6, supplemented with 10 mM L-cysteine, at 37°C) [Veillard 2013]; 0.0000072 mM for prodomain of arginine-specific gingipain B (isoform RgpB, with H-Arg-7-amido-4-methylcoumarin as substrate, in 200 mM Tris-HCl, 5 mM CaCl2, 150 mM NaCl, and 0.02% (w/v) NaN3, pH 7.6, supplemented with 10 mM L-cysteine, at 37°C) [Veillard 2013]; 0.0000237 mM for prodomain of arginine-specific gingipain B (isoform RgpB, with Nalpha-benzoyl-L-arginine 4-nitroanilide as substrate, in 200 mM Tris-HCl, 5 mM CaCl2, 150 mM NaCl, and 0.02% (w/v) NaN3, pH 7.6, supplemented with 10 mM L-cysteine, at 37°C) [Veillard 2013]; 0.145 mM for RRLMAAKAESRK (at pH 7.5 and 37°C) [Taniguchi 2014]; 0.242 mM for RRLMAAKAESR (at pH 7.5 and 37°C) [Taniguchi 2014]; 0.248 mM for RLMAAKAESRK (at pH 7.5 and 37°C) [Taniguchi 2014]
KM in Porphyromonas gingivalis: 0.00026 mM for prothrombin (HRgpA, pH 7.6, 37°C, in presence of Ca2+ and phospholipids) [Imamura 2001]; 0.0066 mM for prothrombin (RgpB, pH 7.6, 37°C, in presence of Ca2+ and phospholipids) [Imamura 2001]; 0.0044 mM for Z-Phe-Arg-7-amido-4-methylcoumarin (at pH 7.5 and 37°C) [Taniguchi 2014]
kcat in Porphyromonas gingivalis: 0.076 s-1 for prothrombin (RgpB, pH 7.6, 37°C, in presence of Ca2+ and phospholipids) [Imamura 2001]; 0.32 s-1 for prothrombin (HRgpA, pH 7.6, 37°C, in presence of Ca2+ and phospholipids) [Imamura 2001]
Specific activity in Porphyromonas gingivalis: activity induction in bacterial culture [Sroka 2001]; 40.8 µmol/min/mg (purified isozyme IV) [Potempa 1998]; 41.3 µmol/min/mg (purified isozyme I) [Potempa 1998]; 42.9 µmol/min/mg (purified isozyme III) [Potempa 1998]; 45.5 µmol/min/mg (purified isozyme II) [Potempa 1998]; quantification of hepatocyte growth factor induction by RgpB and HRgpA [Uehara 2005]
Function in Porphyromonas gingivalis: malfunction (Porphyromonas gingivalis double mutant RgpA/RgpB cells do not induce apoptosis in human gingvial epithelial cells) [Stathopoulou 2009b]; physiological function (live Porphyromonas gingivalis can invoke gingival epithelial cell apoptosis in a time and dose dependent manner with significant apoptosis occurring between 12 and 24 hours of challenge via a gingipain-dependent mechanism. Either arginine or lysine gingipains are necessary and sufficient factors in Porphyromonas gingivalis elicited apoptosis) [Stathopoulou 2009b]; malfunction (the roles of several virulence factors in homotypic biofilm development by Porphyromonas gingivalis. A RgpA/B double mutant develops channel-like biofilms with fibrillar and tall microcolonies in PBS. When this mutant is studied in diluted trypticase soy broth, there is an increase in the number of peaks and the morphology changed to taller and loosely packed biofilms. Results suggests that Rgp controlls microcolony morphology and biovolume and acts coordinately with other virulence factors such as long (FimA) and short (Mfa) fimbriae to regulate the development of mature biofilms) [Kuboniwa 2009]; malfunction (using Porphyromonas gingivalis null mutant KDP136 (triple mutant for RgpA/RgpB/Kgp) gingipain-sensitive ligand are identified. Two proteins encoded by protein-coding sequence PGN_0748 and PGN_0728 are obtained) [Haruyama 2009]; malfunction (Porphyromonas gingivalis secretes outer membrane vesicles that contain major virulence factors, including Arg-gingipain and Lys-gingipain. Proteolytic activity of Rgp is required for membrane vesicles entry. Only few Rgp-null membrane vesicles enter the cells, and these negligibly degrade transferrin receptor, whereas paxillin and focal adhesion kinase degradation is significant) [Furuta 2009]; physiological function (following entry of Porphyromonas gingivalis membrane vesicles into host cells, membrane vesicle-associated gingipains degrade cellular functional molecules such as transferrin receptor and paxillin/FAK, resulting in cellular impairment, indicating that Porphyromonas gingivalis membrane vesicles are potent vehicles for transmission of virulence factors into host cells) [Furuta 2009]; malfunction (Porphyromonas gingivalis RgpA/B double mutant do not induce buccal edema and gingivitis in BALB/c or C57BL/6 mice) [Monteiro 2009]; physiological function (Porphyromonas gingivalis W83 (wild type), but not gingipain-deficient mutant or wild-type bacteria pretreated with gingipain inhibitors, elicit buccal edema and gingivitis in BALB/c or C57BL/6 mice. Studies in Toll-like receptors 2-/-, bradykinin B2 receptor -/-, and neutrophil-depleted C57BL/6 mice reveal that Porphyromonas gingivalis induce edema through the sequential activation of Toll-like receptors 2/neutrophils, with the initial plasma leakage being amplified by gingipain-dependent release of vasoactive kinins from plasma-borne kininogens) [Monteiro 2009]
Function in Porphyromonas gingivalis: physiological function (expression pattern of cytokines and their receptors in differentiated macrophages following exposure to active and inactive forms of the gingipains (HRgpA, RgpB and Kgp), using a cDNA array, quantitative PCR and ELISA analysis is determined. The results indicate that the adhesin subunits of the high molecular weight gingipains (HRgpA and Kgp) but not low molecular weight gingipain (RgpB) mediate strong upregulation of the expression of pro-inflammatory cytokines (interleukin-1beta and colony stimulatory factor) in macrophages) [Fitzpatrick 2009]; physiological function (expression pattern of cytokines and their receptors in differentiated macrophages following exposure to active and inactive forms of the gingipains (HRgpA, RgpB and Kgp), using a cDNA array, quantitative PCR and ELISA analysis is determined. The results indicate that the adhesin subunits of the high molecular weight gingipains (HRgpA and Kgp) mediate strong upregulation of the expression of pro-inflammatory cytokines (interleukin-1beta and colony stimulatory factor) in macrophages) [Fitzpatrick 2009]; physiological function (gingipains induce the degradation and inactivation of endothelial thrombomodulin which may promote vascular coagulation and inflammation) [Inomata 2009]; malfunction (human keratinocyte Rgp-deficient and Kgp-deficient double mutant cells do not cleave protease-activated recptor-1 and -2. The single Rgp-negative mutant cleaves protease-activated recptor-2) [Giacaman 2009]; physiological function (Rgp-cleavage of protease-activated receptor-1 up-regulates expression of cytokines) [Giacaman 2009]; physiological function (cysteine-activated arginine gingipain RgpB sensitizes erythrocytes to the haemolytic effect of the K2 domain of Kgp (Lys-gingipain). RgpB degrades glycophorin A thereby potentially exposing the closely associated band 3 protein on the erythrocyte surface) [Li 2010]; physiological function (results suggest that gingipains may have a role in the resistance of Porphyromonas gingivalis ATCC 49417 to human beta-defensin 3) [Maisetta 2011]; metabolism (methaemoglobin formation by R-gingipain facilitates extraction of haem from haemoglobin by HmuY (haem-binding protein)) [Smalley 2011]; physiological function (the enzyme plays a significant role in induction and regulation of CXCL8 in THP-1 cells) [Jayaprakash 2014]; physiological function (Arg-gingipain promotes the aggregation of Treponema denticola in multi-species biofilms) [Bao 2014]
Function in Porphyromonas gingivalis: metabolism (the presence of Rgps promotes caspase-1 activation. The caspase-1-dependent interleukin-1beta response is cooperatively diminished by isoforms RgpA and RgpB) [Jung 2015]; physiological function (isoform RgbB is an odontopathogenic virulence factor) [de Diego 2013]; physiological function (the isoforms RgpA and RgbB play a critical role in Akt dephosphorylation and inhibit the PI3K/Akt signaling pathway) [Nakayama 2015]; physiological function (the activity of the gingipains on the inflammatory and immune response of human gingival fibroblasts are crucial in periodontitis) [Palm 2015]; physiological function (major virulence factors in Porphyromas gingivalis) [Cherian 2019]; the maturation pathways for RgpA and RgpB are different, the late onset gingipains activity in the vimA-defective mutant is due to activation/maturation of RgpB. The activation of RgpB can involve autolytic processing [Dou 2015]; the maturation pathways for RgpA and RgpB are different. RgpA activity can be activated in the absence of RgpB. RgpA is VimA-dependent [Dou 2015]
Localisation in Porphyromonas gingivalis: extracellular [Nakayama 1995, Fujimura 1998, Sroka 2001, Baba 2001, Into 2006, Saiki 2007]; cell envelope [Fujimura 1998]; extracellular (attached to the cell surface) [Houle 2003]; extracellular (secretion) [Potempa 1998]; membrane (associated to the outer membrane and vesicles) [Imamura 2004]; extracellular (the enzyme is secreted) [Bialas 2006]; extracellular (cell associated) [Yasaki-Inagaki 2006, Roy 2006]; membrane (outer membrane attached) [Seers 2006]; membrane (associated) [Popadiak 2007]; localization pattern in strain FLL203 is affected upon cell growth at 42°C [Roy 2006]; cell surface [Boisvert 2008]; extracellular (in extracellular vesicles and soluble in the culture supernatant) [Boisvert 2008]; gingipain adhesin domains are involved in targeting their associated proteolytic activities to cell surface receptors, colocalization of the arg-gingipain, RgpA, adhesin domain with fibronectin and the alpha5beta1 integrin receptor for fibronectin [Boisvert 2008]; outer membrane (outer membrane protein Sov participates in the secretion of Arg-gingipain. Secretion is Rgp inhibited by anti-Sov antiserum raised against the C-terminal region of Soc) [Saiki 2010]; vesicle (Porphyromonas gingivalis secretes outer membrane vesicles that contain major virulence factors, including Arg-gingipain and Lys-gingipain) [Furuta 2009]; membrane [Veillard 2013]
Source tissue in Porphyromonas gingivalis: culture medium [Chen 1992]
Post-translational modification in Porphyromonas gingivalis: proteolytic modification (the mature enzyme is C-terminally truncated to 433 amino acid residues) [Potempa 1998]; glycoprotein [Imamura 2004, Popadiak 2007, Saiki 2007]; proteolytic modification (gingipain R performs autoprocessing and activation to mature enzyme, overview) [Imamura 2004]; proteolytic modification (RgpA and Kgp proteinases are synthesized as a polyprotein and proteolytically processed to individual proteinases and adhesins, C-terminal processing by carboxypeptidase CPG70) [Veith 2004]; glycoprotein (monosaccharide composition of RgpA, expression of RgpB is required for correct glycosylation and stability of monomeric RgpA from strain W50) [Rangarajan 2005]

References:
[Chen 1992] Chen, Z.; Potempa, J.; Polanowski, A.; Wikstrom, M.; Travis, J. Purification and characterization of a 50-kDa cysteine proteinase (gingipain) from Porphyromonas gingivalis (1992), J. Biol. Chem., 267, 18896-18901.
[Nakayama 1995] Nakayama, K.; Kadowaki, T.; Okamoto, K.; Yamamoto, K. Construction and characterization of arginine-specific cysteine proteinase (Arg-gingipain)-deficient mutants of Porphyromonas gingivalis. Evidence for significant contribution of Arg-gingipain to virulence (1995), J. Biol. Chem., 270, 23619-23626.
[Fujimura 1998] Fujimura, S.; Hirai, K.; Shibata, Y.; Nakayama, K.; Nakamura, T. Comparative properties of envelope-associated arginine-gingipains and lysine-gingipain of Porphyromonas gingivalis (1998), FEMS Microbiol. Lett., 163, 173-179.
[Sroka 2001] Sroka, A.; Sztukowska, M.; Potempa, J.; Travis, J.; Genco, C.A. Degradation of host heme proteins by lysine- and arginine-specific cysteine proteinases (gingipains) of Porphyromonas gingivalis (2001), J. Bacteriol., 183, 5609-5616.
[Baba 2001] Baba, A.; Abe, N.; Kadowaki, T.; Nakanishi, H.; Ohishi, M.; Asao, T.; Yamamoto, K. Arg-gingipain is responsible for the degradation of cell adhesion molecules of human gingival fibroblasts and their death induced by Porphyromonas gingivalis (2001), Biol. Chem., 382, 817-824.
[Krauser 2002] Krauser, A.; Potempa, J.; Travis, J.; Powers, J.C. Inhibition f arginie gingipains (RgpB and HRgpA) with benzamidine inhibitors: zinc increases inhibitory potency (2002), Biol. Chem., 383, 1193-1198.
[Houle 2003] Houle, M.A.; Grenier, D.; Plamodon, P.; Nakayama, K. The collagenase activity of Porphyromonas gingivalis is due to Arg-gingipain (2003), FEMS Microbiol. Lett., 221, 181-185.
[Potempa 1998] Potempa, J.; Mikolajczyk-Pawlinska, J.; Brassell, D.; Nelson, D.; Thogersen, I.B.; Enghild, J.J.; Travis, J. Comparative properties of two cysteine proteinases (gingipains R), the products of two related but individual genes of Porphyromonas gingivalis (1998), J. Biol. Chem., 273, 21648-21657.
[Imamura 2001] Imamura, T.; Banbula, A.; Pereira, P.J.B.; TRavis, J.; Potempa, J. Activation of human prothrombin by arginine-specific cysteine proteinases (gingipain R) from POrphyromonas gingivalis (2001), J. Biol. Chem., 276, 18984-18991.
[Smalley 2004] Smalley, J.W.; Thomas, M.F.; Birss, A.J.; Withnall, R.; Silver, J. A combination of both arginine- and lysine-specific gingipain activity of Porphyromonas gingivalis is necessary for the generation of the micro-oxo bishaem-containing pigment from haemoglobin (2004), Biochem. J., 379, 833-840.
[Abe 2004] Abe, N.; Baba, A.; Takii, R.; Nakayama, K.; Kamaguchi, A.; Shibata, Y.; Abiko, Y.; Okamoto, K.; Kadowaki, T.; Yamamoto, K. Roles of Arg- and Lys-gingipains in coaggregation of Porphyromonas gingivalis: identification of its responsible molecules in translation products of rgpA, kgp, and hagA genes (2004), Biol. Chem., 385, 1041-1047.
[Imamura 2004] Imamura, T.; Potempa, J.; Travis, J. Gingipain R (2004), Handbook of Proteolytic Enzymes (Barrett, A. J. ; Rawlings, N. D. ; Woessner, J. F. ; eds. ), 2, 1319-1328.
[Veith 2004] Veith, P.D.; Chen, Y.Y.; Reynolds, E.C. Porphyromonas gingivalis RgpA and Kgp proteinases and adhesins are C terminally processed by the carboxypeptidase CPG70 (2004), Infect. Immun., 72, 3655-3657.
[Rangarajan 2005] Rangarajan, M.; Hashim, A.; Aduse-Opoku, J.; Paramonov, N.; Hounsell, E.F.; Curtis, M.A. Expression of Arg-gingipain RgpB is required for correct glycosylation and stability of monomeric Arg-gingipain RgpA from Porphyromonas gingivalis W50 (2005), Infect. Immun., 73, 4864-4878.
[Uehara 2005] Uehara, A.; Muramoto, K.; Imamura, T.; Nakayama, K.; Potempa, J.; Travis, J.; Sugawara, S.; Takada, H. Arginine-specific gingipains from Porphyromonas gingivalis stimulate production of hepatocyte growth factor (scatter factor) through protease-activated receptors in human gingival fibroblasts in culture (2005), J. Immunol., 175, 6076-6084.
[Bialas 2006] Bialas, A.; Grembecka, J.; Krowarsch, D.; Otlewski, J.; Potempa, J.; Mucha, A. Exploring the Sn binding pockets in gingipains by newly developed inhibitors: structure-based design, chemistry, and activity (2006), J. Med. Chem., 49, 1744-1753.
[Kishimoto 2006] Kishimoto, M.; Yoshimura, A.; Naito, M.; Okamoto, K.; Yamamoto, K.; Golenbock, D.T.; Hara, Y.; Nakayama, K. Gingipains inactivate a cell surface ligand on Porphyromonas gingivalis that induces TLR2-and TLR4-independent signaling (2006), Microbiol. Immunol., 50, 315-325.
[Cronan 2006] Cronan, C.A.; Potempa, J.; Travis, J.; Mayo, J.A. Inhibition of Porphyromonas gingivalis proteinases (gingipains) by chlorhexidine: synergistic effect of Zn(II) (2006), Oral Microbiol. Immunol., 21, 212-217.
[Hashimoto 2006] Hashimoto, M.; Kadowaki, T.; Tsukuba, T.; Yamamoto, K. Selective proteolysis of apolipoprotein B-100 by Arg-gingipain mediates atherosclerosis progression accelerated by bacterial exposure (2006), J. Biochem., 140, 713-723.
[Into 2006] Into, T.; Inomata, M.; Kanno, Y.; Matsuyama, T.; Machigashira, M.; Izumi, Y.; Imamura, T.; Nakashima, M.; Noguchi, T.; Matsushita, K. Arginine-specific gingipains from Porphyromonas gingivalis deprive protective functions of secretory leucocyte protease inhibitor in periodontal tissue (2006), Clin. Exp. Immunol., 145, 545-554.
[Yun 2007] Yun, L.W.; Decarlo, A.A.; Hunter, N. Blockade of protease-activated receptors on T cells correlates with altered proteolysis of CD27 by gingipains of Porphyromonas gingivalis (2007), Clin. Exp. Immunol., 150, 217-229.
[Yasaki-Inagaki 2006] Yasaki-Inagaki, Y.; Inagaki, S.; Yamada, S.; Okuda, K.; Ishihara, K. Production of protective antibodies against Porphyromonas gingivalis strains by immunization with recombinant gingipain domains (2006), FEMS Immunol. Med. Microbiol., 47, 287-295.
[Sheets 2006] Sheets, S.M.; Potempa, J.; Travis, J.; Fletcher, H.M.; Casiano, C.A. Gingipains from Porphyromonas gingivalis W83 synergistically disrupt endothelial cell adhesion and can induce caspase-independent apoptosis (2006), Infect. Immun., 74, 5667-5678.
[Seers 2006] Seers, C.A.; Slakeski, N.; Veith, P.D.; Nikolof, T.; Chen, Y.Y.; Dashper, S.G.; Reynolds, E.C. The RgpB C-terminal domain has a role in attachment of RgpB to the outer membrane and belongs to a novel C-terminal-domain family found in Porphyromonas gingivalis (2006), J. Bacteriol., 188, 6376-6386.
[Popadiak 2007] Popadiak, K.; Potempa, J.; Riesbeck, K.; Blom, A.M. Biphasic effect of gingipains from Porphyromonas gingivalis on the human complement system (2007), J. Immunol., 178, 7242-7250.
[Saiki 2007] Saiki, K.; Konishi, K. Identification of a Porphyromonas gingivalis novel protein sov required for the secretion of gingipains (2007), Microbiol. Immunol., 51, 483-491.
[Roy 2006] Roy, F.; Vanterpool, E.; Fletcher, H.M. HtrA in Porphyromonas gingivalis can regulate growth and gingipain activity under stressful environmental conditions (2006), Microbiology, 152, 3391-3398.
[Uehara 2008a] Uehara, A.; Imamura, T.; Potempa, J.; Travis, J.; Takada, H. Gingipains from Porphyromonas gingivalis synergistically induce the production of proinflammatory cytokines through protease-activated receptors with Toll-like receptor and NOD1/2 ligands in human monocytic cells (2008), Cell. Microbiol., 10, 1181-1189.
[Boisvert 2008] Boisvert, H.; Duncan, M.J. Clathrin-dependent entry of a gingipain adhesin peptide and Porphyromonas gingivalis into host cells (2008), Cell. Microbiol., 10, 2538-2552.
[Uehara 2008b] Uehara, A.; Naito, M.; Imamura, T.; Potempa, J.; Travis, J.; Nakayama, K.; Takada, H. Dual regulation of interleukin-8 production in human oral epithelial cells upon stimulation with gingipains from Porphyromonas gingivalis (2008), J. Med. Microbiol., 57, 500-507.
[Bania 2008] Bania, J.; Kubiak, A.; Wojtachnio, K.; Polanowski, A. Pancreatic secretory trypsin inhibitor acts as an effective inhibitor of cysteine proteinases gingipains from Porphyromonas gingivalis (2008), J. Periodont. Res., 43, 232-236.
[Stathopoulou 2009a] Stathopoulou, P.G.; Benakanakere, M.R.; Galicia, J.C.; Kinane, D.F. The host cytokine response to Porphyromonas gingivalis is modified by gingipains (2009), Oral Microbiol. Immunol., 24, 11-17.
[Taiyoji 2009] Taiyoji, M.; Shitomi, Y.; Taniguchi, M.; Saitoh, E.; Ohtsubo, S. Identification of proteinaceous inhibitors of a cysteine proteinase (an Arg-specific gingipain) from Porphyromonas gingivalis in rice grain, using targeted-proteomics approaches (2009), J. Proteome Res., 8, 5165-5174.
[Stathopoulou 2009b] Stathopoulou, P.; Galicia, J.; Benakanakere, M.; Garcia, C.; Potempa, J.; Kinane, D. Porphyromonas gingivalis induce apoptosis in human gingival epithelial cells through a gingipain-dependent mechanism (2009), BMC Microbiol., 9, 107.
[Kuboniwa 2009] Kuboniwa, M.; Amano, A.; Hashino, E.; Yamamoto, Y.; Inaba, H.; Hamada, N.; Nakayama, K.; Tribble, G.D.; Lamont, R.J.; Shizukuishi, S. Distinct roles of long/short fimbriae and gingipains in homotypic biofilm development by Porphyromonas gingivalis (2009), BMC Microbiol., 9, 105.
[Saiki 2010] Saiki, K.; Konishi, K. The role of Sov protein in the secretion of gingipain protease virulence factors of Porphyromonas gingivalis (2010), FEMS Microbiol. Lett., 302, 166-174.
[Haruyama 2009] Haruyama, K.; Yoshimura, A.; Naito, M.; Kishimoto, M.; Shoji, M.; Abiko, Y.; Hara, Y.; Nakayama, K. Identification of a gingipain-sensitive surface ligand of Porphyromonas gingivalis that induces Toll-like receptor 2- and 4-independent NF-kappaB activation in CHO cells (2009), Infect. Immun., 77, 4414-4420.
[Furuta 2009] Furuta, N.; Takeuchi, H.; Amano, A. Entry of Porphyromonas gingivalis outer membrane vesicles into epithelial cells causes cellular functional impairment (2009), Infect. Immun., 77, 4761-4770.
[Monteiro 2009] Monteiro, A.C.; Scovino, A.; Raposo, S.; Gaze, V.M.; Cruz, C.; Svensjoe, E.; Narciso, M.S.; Colombo, A.P.; Pesquero, J.B.; Feres-Filho, E.; Nguyen, K.A.; Sroka, A.; Potempa, J.; Scharfstein, J. Kinin danger signals proteolytically released by gingipain induce Fimbriae-specific IFN-gamma- and IL-17-producing T cells in mice infected intramucosally with Porphyromonas gingivalis (2009), J. Immunol., 183, 3700-3711.
[Fitzpatrick 2009] Fitzpatrick, R.E.; Aprico, A.; Wijeyewickrema, L.C.; Pagel, C.N.; Wong, D.M.; Potempa, J.; Mackie, E.J.; Pike, R.N. High molecular weight gingipains from Porphyromonas gingivalis induce cytokine responses from human macrophage-like cells via a nonproteolytic mechanism (2009), J. Innate Immun., 1, 109-117.
[Inomata 2009] Inomata, M.; Ishihara, Y.; Matsuyama, T.; Imamura, T.; Maruyama, I.; Noguchi, T.; Matsushita, K. Degradation of vascular endothelial thrombomodulin by arginine- and lysine-specific cysteine proteases from Porphyromonas gingivalis (2009), J. Periodontol., 80, 1511-1517.
[Giacaman 2009] Giacaman, R.A.; Asrani, A.C.; Ross, K.F.; Herzberg, M.C. Cleavage of protease-activated receptors on an immortalized oral epithelial cell line by Porphyromonas gingivalis gingipains (2009), Microbiology, 155, 3238-3246.
[Li 2010] Li, N.; Yun, P.; Nadkarni, M.; Ghadikolaee, N.; Nguyen, K.; Lee, M.; Hunter, N.; Collyer, C. Structure determination and analysis of a haemolytic gingipain adhesin domain from Porphyromonas gingivalis (2010), Mol. Microbiol., 76, 861-873.
[Toh 2011] Toh, E.C.; Dashper, S.G.; Huq, N.L.; Attard, T.J.; OBrien-Simpson, N.M.; Chen, Y.Y.; Cross, K.J.; Stanton, D.P.; Paolini, R.A.; Reynolds, E.C. Porphyromonas gingivalis cysteine proteinase inhibition by kappa-casein peptides (2011), Antimicrob. Agents Chemother., 55, 1155-1161.
[Dashper 2012] Dashper, S.G.; Pan, Y.; Veith, P.D.; Chen, Y.Y.; Toh, E.C.; Liu, S.W.; Cross, K.J.; Reynolds, E.C. Lactoferrin inhibits Porphyromonas gingivalis proteinases and has sustained biofilm inhibitory activity (2012), Antimicrob. Agents Chemother., 56, 1548-1556.
[Maisetta 2011] Maisetta, G.; Brancatisano, F.; Esin, S.; Campa, M.; Batoni, G. Gingipains produced by Porphyromonas gingivalis ATCC49417 degrade human-beta-defensin 3 and affect peptides antibacterial activity in vitro (2011), Peptides, 32, 1073-1077.
[Smalley 2011] Smalley, J.; Byrne, D.; Birss, A.; Wojtowicz, H.; Sroka, A.; Potempa, J.; Olczak, T. HmuY haemophore and gingipain proteases constitute a unique syntrophic system of haem acquisition by Porphyromonas gingivalis (2011), PLoS ONE, 6, e17182.
[Veillard 2013] Veillard, F.; Sztukowska, M.; Mizgalska, D.; Ksiazek, M.; Houston, J.; Potempa, B.; Enghild, J.J.; Thogersen, I.B.; Gomis-Rueth, F.X.; Nguyen, K.A.; Potempa, J. Inhibition of gingipains by their profragments as the mechanism protecting Porphyromonas gingivalis against premature activation of secreted proteases (2013), Biochim. Biophys. Acta, 1830, 4218-4228.
[Taniguchi 2014] Taniguchi, M.; Matsuhashi, Y.; Abe, T.K.; Ishiyama, Y.; Saitoh, E.; Kato, T.; Ochiai, A.; Tanaka, T. Contribution of cationic amino acids toward the inhibition of Arg-specific cysteine proteinase (Arg-gingipain) by the antimicrobial dodecapeptide, CL(14-25), from rice protein (2014), Biopolymers, 102, 379-389.
[Taiyoji 2013] Taiyoji, M.; Yamanaka, T.; Tsuno, T.; Ohtsubo, S. Potential value of a rice protein extract, containing proteinaceous inhibitors against cysteine proteinases from Porphyromonas gingivalis, for managing periodontal diseases (2013), Biosci. Biotechnol. Biochem., 77, 80-86.
[Jayaprakash 2014] Jayaprakash, K.; Khalaf, H.; Bengtsson, T. Gingipains from Porphyromonas gingivalis play a significant role in induction and regulation of CXCL8 in THP-1 cells (2014), BMC Microbiol., 14, 193.
[Bao 2014] Bao, K.; Belibasakis, G.N.; Thurnheer, T.; Aduse-Opoku, J.; Curtis, M.A.; Bostanci, N. Role of Porphyromonas gingivalis gingipains in multi-species biofilm formation (2014), BMC Microbiol., 14, 258.
[Jung 2015] Jung, Y.J.; Jun, H.K.; Choi, B.K. Contradictory roles of Porphyromonas gingivalis gingipains in caspase-1 activation (2015), Cell. Microbiol., 17, 1304-1319.
[Kataoka 2014] Kataoka, S.; Baba, A.; Suda, Y.; Takii, R.; Hashimoto, M.; Kawakubo, T.; Asao, T.; Kadowaki, T.; Yamamoto, K. A novel, potent dual inhibitor of Arg-gingipains and Lys-gingipain as a promising agent for periodontal disease therapy (2014), FASEB J., 28, 3564-3578.
[de Diego 2013] de Diego, I.; Veillard, F.T.; Guevara, T.; Potempa, B.; Sztukowska, M.; Potempa, J.; Gomis-Rueth, F.X. Porphyromonas gingivalis virulence factor gingipain RgpB shows a unique zymogenic mechanism for cysteine peptidases (2013), J. Biol. Chem., 288, 14287-14296.
[van der Post 2013] van der Post, S.; Subramani, D.B.; Baeckstroem, M.; Johansson, M.E.; Vester-Christensen, M.B.; Mandel, U.; Bennett, E.P.; Clausen, H.; Dahlen, G.; Sroka, A.; Potempa, J.; Hansson, G.C. Site-specific O-glycosylation on the MUC2 mucin protein inhibits cleavage by the Porphyromonas gingivalis secreted cysteine protease (RgpB) (2013), J. Biol. Chem., 288, 14636-14646.
[Nakayama 2015] Nakayama, M.; Inoue, T.; Naito, M.; Nakayama, K.; Ohara, N. Attenuation of the phosphatidylinositol 3-kinase/Akt signaling pathway by Porphyromonas gingivalis gingipains RgpA, RgpB, and Kgp (2015), J. Biol. Chem., 290, 5190-5202.
[Froehlich 2013] Froehlich, E.; Kantyka, T.; Plaza, K.; Schmidt, K.H.; Pfister, W.; Potempa, J.; Eick, S. Benzamidine derivatives inhibit the virulence of Porphyromonas gingivalis (2013), Mol. Oral Microbiol., 28, 192-203.
[Haraguchi 2014] Haraguchi, A.; Miura, M.; Fujise, O.; Hamachi, T.; Nishimura, F. Porphyromonas gingivalis gingipain is involved in the detachment and aggregation of Aggregatibacter actinomycetemcomitans biofilm (2014), Mol. Oral Microbiol., 29, 131-143.
[Palm 2015] Palm, E.; Khalaf, H.; Bengtsson, T. Suppression of inflammatory responses of human gingival fibroblasts by gingipains from Porphyromonas gingivalis (2015), Mol. Oral Microbiol., 30, 74-85.
[Cherian 2019] Cherian, C.; Jannet Vennila, J.; Sharan, L. Marine bromophenols as an effective inhibitor of virulent proteins (peptidyl arginine deiminase, gingipain R and hemagglutinin A) in Porphyromas gingivalis (2019), Arch. Oral Biol., 100, 119-128 .
[Dou 2015] Dou, Y.; Robles, A.; Roy, F.; Aruni, A.; Sandberg, L.; Nothnagel, E.; Fletcher, H. The roles of RgpB and Kgp in late onset gingipain activity in the vimA-defective mutant of Porphyromonas gingivalis W83 (2015), Mol. Oral Microbiol., 30, 347-360 .
[Pourhajibagher 2017] Pourhajibagher, M.; Bahador, A. In silico identification of a therapeutic target for photo-activated disinfection with indocyanine green Modeling and virtual screening analysis of Arg-gingipain from Porphyromonas gingivalis (2017), Photodiagnosis Photodyn. Ther., 18, 149-154 .